Angiotensin (1-9) (cpd14582) in ModelSEED biochemistry

formula C56H79N16O13, charge 1, mass 0.0; SMILES CC[C@H](C)[C@H](NC(=O)[C@H](Cc1ccc(O)cc1)NC(=O)[C@@H](NC(=O)[C@H](CCCNC(N)=[NH2+])NC(=O)[C@@H]([NH3+])CC(=O)[O-])C(C)C)C(=O)N[C@@H](Cc1cnc[nH]1)C(=O)N1CCC[C@H]1C(=O)N[C@@H](Cc1ccccc1)C(=O)N[C@@H](Cc1c[nH+]c[nH]1)C(=O)[O-]; InChIKey LJXGOQOPNPFXFT-JWRYNVNRSA-O

Synonyms: Asp-Arg-Val-Tyr-Ile-His-Pro-Phe-His; N(5)-[amino(iminio)methyl]-N(2)-[(2S)-2-azaniumyl-3-carboxylatopropanoyl]-L-ornithyl-L-valyl-L-tyrosyl-L-isoleucyl-L-histidyl-L-prolyl-N-[(1S)-1-carboxylato-2-(1H-imidazol-4-yl)ethyl]-L-phenylalaninamide; angiotensin (1-9) dizwitterion; angiotensin 1-9; angiotensin-(1-9); angiotensin-(1-9) dizwitterion

KEGG C15851; MetaCyc CPD-23971; ChEBI 147351

Formed in:
- H2O + Angiotensin I => L-Leucine + Angiotensin (1-9) (rxn55481)
Consumed in:
- H2O + Angiotensin (1-9) <=> Angiotensin (1-7) + L-phenylalanyl-L-histidine (rxn55485)